SynGO synapse annotation of Rimbp2
Organism: Mus musculus
Type: Gene Ontology causal activity model
Rationale: Using an specific antibody with knockout controls in STED microscopy, it is demonstrated that RIM-BP2 is localized in close proximity to Bassoon and Munc13-1. This shows that RIM-BP2 is localized to the active zone. This finding is in good agreement with STED microscopy performed in the fly NMJ (Liu et.al. 2011). 3/2/2017 Pim - Fig 3: STED - S2G: EM. Experimental description: KO Mouse Generation. RIM-BP2 and RIM-BP1 targeting vector construction and KO mouse generation by standard homologous recombination were performed by genOway.

Annotated activities:
1. activity of Rimbp2 [PMID 27671655]
   occurs in: presynaptic active zone cytoplasmic component (part of hippocampal formation) [PMID 27671655]

Gene products: Rimbp2